Pathway figure: Neuroinflammation in Post-traumatic Epilepsy
Paper: The Role of Neuroinflammation in Post-traumatic Epilepsy. Lei Sun, et al. Front Neurol. 2021;12:646152. PMC8194282, F2
Text mining of the figure suggests these Homo sapiens genes: MYD88, TLR4, SMAD2, SMAD3
Text mining of the figure suggests these Mus musculus genes: Myd88, Tlr4, Smad2, Smad3

Caption: Three key inflammatory signaling pathways related to PTE: IL-1β/IL-1R, HMGB1/TLR4, and TGF-β/albumin pathway. After TBI, BBB is destroyed, as well as microglia and astrocytes are activated. Pro-inflammatory cytokines such as IL-1β, HMGB1 and TGF-β are released into the extracellular matrix. IL-1β binding to IL-1R can activate the downstream NF-κB, p38 MAPK, Src, etc. and initiate intracellular signal transduction through MyD88-dependent or independent signaling pathways. HMGB1 can be passively released by necrotic cells, or be actively secreted to the extracellular from activated microglia and astrocytes, binding to many different types of cell receptors (TLR2/4, RAGE), and activating downstream signaling molecules like the IL-1β/IL-1R signaling pathway. In addition, TBI causes BBB destruction, serum albumin extravasates into the extracellular matrix, activating the TGF-β/ALK5 pathway. These series of inflammatory cascades can lead to increased excitability and synaptic reconstruction, which in turn promotes the development of PTE.
